Organism: Homo sapiens
Source: CORUM
Cell line: SHSY-5Y cells
Purification: gst pull down
Reference: PMID 15086532

Subunits (2):
- GPRASP1 (G protein-coupled receptor associated sorting protein 1): G-protein coupled receptor-associated sorting protein 1
- OPRM1 (opioid receptor mu 1): Mu-type opioid receptor

Complex: GPRASP1-OPRM1 complex
GPCR-associated sorting proteins (GASPs) play an important role in the post-endocytic sorting of GPCRs. They mediate the degradation or recycling pathway, and regulate cell signaling transduction and other biological processes (PMID: 32952108).
Synonyms: GASP1-MOR complex
Functions: G protein-coupled receptor signaling pathway; G protein-coupled opioid receptor signaling pathway
